Dietary Sucrose (part 10 of 10)
Mus musculus, Comparative Toxicogenomics Database, MeSH D019422

- Anticholesteremic Agents inhibits the reaction [[[Dietary Fats co-treated with Dietary Sucrose] results in decreased cholesterol homeostasis] which results in decreased abundance of Cholesterol Esters], in Liver (PMID 28275691)
- Anticholesteremic Agents inhibits the reaction [[[Dietary Fats co-treated with Dietary Sucrose] results in decreased cholesterol homeostasis] which results in increased abundance of Cholesterol], in Liver (PMID 28275691)
- Anticholesteremic Agents inhibits the reaction [[[Dietary Fats co-treated with Dietary Sucrose] results in decreased cholesterol homeostasis] which results in increased abundance of Cholesterol], in Plasma (PMID 28275691)
- [Dietary Fats co-treated with Dietary Sucrose] results in decreased cholesterol homeostasis, in Liver (PMID 28275691)
- [Dietary Fats co-treated with Dietary Sucrose] results in decreased cholesterol homeostasis, in Plasma (PMID 28275691)
- [[Dietary Fats co-treated with Dietary Sucrose] results in decreased cholesterol homeostasis] which results in decreased abundance of Cholesterol Esters, in Liver (PMID 28275691)
- [[Dietary Fats co-treated with Dietary Sucrose] results in decreased cholesterol homeostasis] which results in increased abundance of Cholesterol, in Liver (PMID 28275691)
- [[Dietary Fats co-treated with Dietary Sucrose] results in decreased cholesterol homeostasis] which results in increased abundance of Cholesterol, in Plasma (PMID 28275691)
- [Dietary Fats co-treated with Cholesterol, Dietary co-treated with Dietary Sucrose co-treated with Fructose] affects cholesterol metabolic process, in Serum (PMID 37271273)
- [[Dietary Fats co-treated with Cholesterol, Dietary co-treated with Dietary Sucrose co-treated with Fructose] affects cholesterol metabolic process] which results in increased abundance of Cholesterol, in Serum (PMID 37271273)
- [Dietary Fats co-treated with Cholesterol, Dietary co-treated with Dietary Sucrose co-treated with Fructose co-treated with Ethanol] affects cholesterol metabolic process, in Serum (PMID 37271273)
- [[Dietary Fats co-treated with Cholesterol, Dietary co-treated with Dietary Sucrose co-treated with Fructose co-treated with Ethanol] affects cholesterol metabolic process] which results in increased abundance of Cholesterol, in Serum (PMID 37271273)
- [Dietary Sucrose co-treated with Dietary Fats] affects cholesterol metabolic process, in Serum (PMID 32784060)
- [[Dietary Sucrose co-treated with Dietary Fats] affects cholesterol metabolic process] which results in increased abundance of Cholesterol, in Serum (PMID 32784060)
- [[Dietary Sucrose co-treated with Dietary Fats] affects cholesterol metabolic process] which results in increased abundance of Cholesterol Esters, in Serum (PMID 32784060)
- [Dietary Sucrose co-treated with Dietary Fats] results in increased cholesterol metabolic process, in Serum (PMID 39084266)
- [[Dietary Sucrose co-treated with Dietary Fats] results in increased cholesterol metabolic process] which results in increased abundance of Cholesterol, in Serum (PMID 39084266)
- [[Dietary Sucrose co-treated with Dietary Fats] results in increased cholesterol metabolic process] which results in increased abundance of Cholesterol, HDL, in Serum (PMID 39084266)
- [[Dietary Sucrose co-treated with Dietary Fats] results in increased cholesterol metabolic process] which results in increased abundance of Cholesterol, LDL, in Serum (PMID 39084266)
- [Dietary Fats co-treated with Cholesterol, Dietary co-treated with Dietary Sucrose co-treated with Fructose co-treated with Ethanol] results in increased collagen fibril organization, in Hepatocytes (PMID 37271273)
- [Dietary Fats co-treated with Cholesterol, Dietary co-treated with Dietary Sucrose co-treated with Fructose] results in increased collagen fibril organization, in Hepatocytes (PMID 37271273)
- [lard co-treated with Cholesterol, Dietary co-treated with Dietary Sucrose co-treated with Fructose co-treated with Glucose] affects creatinine metabolic process, in Serum (PMID 37567420)
- [[lard co-treated with Cholesterol, Dietary co-treated with Dietary Sucrose co-treated with Fructose co-treated with Glucose] affects creatinine metabolic process] which results in increased abundance of Creatinine, in Serum (PMID 37567420)
- [Dietary Sucrose co-treated with Dietary Fats] results in increased fat cell proliferation, in Adipose Tissue (PMID 32784060)
- [Estrogens deficiency results in increased susceptibility to [Dietary Fats co-treated with Dietary Sucrose]] which results in decreased fatty acid homeostasis, in Serum (PMID 29175711)
- [[Estrogens deficiency results in increased susceptibility to [Dietary Fats co-treated with Dietary Sucrose]] which results in decreased fatty acid homeostasis] which results in increased abundance of Fatty Acids, Nonesterified, in Serum (PMID 29175711)
- [Dietary Sucrose co-treated with Dietary Fats] affects fatty acid metabolic process, in Serum (PMID 32784060)
- [Dietary Sucrose co-treated with Dietary Fats] affects fatty acid metabolic process, in Liver (PMID 39084266)
- [[Dietary Sucrose co-treated with Dietary Fats] affects fatty acid metabolic process] results in increased abundance of [Oleic Acid co-treated with 11-octadecenoic acid], in Liver (PMID 39084266)
- [[Dietary Sucrose co-treated with Dietary Fats] affects fatty acid metabolic process] which affects the abundance of Arachidonic Acids, in Liver (PMID 39084266)
- [[Dietary Sucrose co-treated with Dietary Fats] affects fatty acid metabolic process] which results in decreased abundance of Docosahexaenoic Acids, in Liver (PMID 39084266)
- [[Dietary Sucrose co-treated with Dietary Fats] affects fatty acid metabolic process] which results in decreased abundance of Linoleic Acid, in Liver (PMID 39084266)
- [[Dietary Sucrose co-treated with Dietary Fats] affects fatty acid metabolic process] which results in increased abundance of Fatty Acids, Nonesterified, in Serum (PMID 32784060)
- [Dietary Fats co-treated with Dietary Sucrose] results in increased gluconeogenesis, in Blood (PMID 28433925)
- [Dietary Fats co-treated with Dietary Sucrose] affects glutathione metabolic process, in Liver (PMID 21462320)
- [[Dietary Fats co-treated with Dietary Sucrose] affects glutathione metabolic process] which results in decreased abundance of Glutathione, in Liver (PMID 21462320)
- Quercetin inhibits the reaction [[Dietary Fats co-treated with Dietary Sucrose] affects glutathione metabolic process], in Liver (PMID 21462320)
- Quercetin inhibits the reaction [[[Dietary Fats co-treated with Dietary Sucrose] affects glutathione metabolic process] which results in decreased abundance of Glutathione], in Liver (PMID 21462320)
- [Dietary Fats co-treated with Cholesterol, Dietary co-treated with Dietary Sucrose co-treated with Fructose co-treated with Ethanol] results in increased hepatic stellate cell activation, in Hepatic Stellate Cells (PMID 37271273)
- [[Dietary Fats co-treated with Cholesterol, Dietary co-treated with Dietary Sucrose co-treated with Fructose co-treated with Ethanol] results in increased hepatic stellate cell activation] which results in increased expression of ACTA2 protein, in Hepatic Stellate Cells (PMID 37271273)
- [Dietary Sucrose co-treated with Dietary Fats] results in increased L-aspartate:2-oxoglutarate aminotransferase activity, in Serum (PMID 39084266)
- [Dietary Fats co-treated with Dietary Sucrose] results in increased lipid catabolic process, in Liver (PMID 26042203)
- GPX4 gene mutant form promotes the reaction [[Dietary Fats co-treated with Dietary Sucrose] results in increased lipid catabolic process], in Liver (PMID 26042203)
- [lard co-treated with Cholesterol, Dietary co-treated with Dietary Sucrose co-treated with Fructose co-treated with Glucose] results in increased lipid droplet formation, in Kidney Tubules (PMID 37567420)
- [Dietary Fats co-treated with Dietary Sucrose] results in decreased lipid homeostasis, in Liver (PMID 21462320)
- [Dietary Fats co-treated with Dietary Sucrose] results in decreased lipid homeostasis, in Plasma (PMID 21462320)
- [[Dietary Fats co-treated with Dietary Sucrose] results in decreased lipid homeostasis] which results in increased abundance of Cholesterol, in Liver (PMID 21462320)
- [[Dietary Fats co-treated with Dietary Sucrose] results in decreased lipid homeostasis] which results in increased abundance of Cholesterol, in Plasma (PMID 21462320)
- [[Dietary Fats co-treated with Dietary Sucrose] results in decreased lipid homeostasis] which results in increased abundance of Fatty Acids, Nonesterified, in Plasma (PMID 21462320)
- [[Dietary Fats co-treated with Dietary Sucrose] results in decreased lipid homeostasis] which results in increased abundance of Triglycerides, in Liver (PMID 21462320)
- [[Dietary Fats co-treated with Dietary Sucrose] results in decreased lipid homeostasis] which results in increased abundance of Triglycerides, in Plasma (PMID 21462320)
- Quercetin inhibits the reaction [[Dietary Fats co-treated with Dietary Sucrose] results in decreased lipid homeostasis], in Liver (PMID 21462320)
- Quercetin inhibits the reaction [[Dietary Fats co-treated with Dietary Sucrose] results in decreased lipid homeostasis], in Plasma (PMID 21462320)
- Quercetin inhibits the reaction [[[Dietary Fats co-treated with Dietary Sucrose] results in decreased lipid homeostasis] which results in increased abundance of Cholesterol], in Liver (PMID 21462320)
- Quercetin inhibits the reaction [[[Dietary Fats co-treated with Dietary Sucrose] results in decreased lipid homeostasis] which results in increased abundance of Cholesterol], in Plasma (PMID 21462320)
- Quercetin inhibits the reaction [[[Dietary Fats co-treated with Dietary Sucrose] results in decreased lipid homeostasis] which results in increased abundance of Fatty Acids, Nonesterified], in Plasma (PMID 21462320)
- Quercetin inhibits the reaction [[[Dietary Fats co-treated with Dietary Sucrose] results in decreased lipid homeostasis] which results in increased abundance of Triglycerides], in Liver (PMID 21462320)
- Quercetin inhibits the reaction [[[Dietary Fats co-treated with Dietary Sucrose] results in decreased lipid homeostasis] which results in increased abundance of Triglycerides], in Plasma (PMID 21462320)
- [Dietary Fats co-treated with Cholesterol, Dietary co-treated with Dietary Sucrose co-treated with Fructose co-treated with Ethanol] results in increased lipid oxidation, in Liver (PMID 37271273)
- [[Dietary Fats co-treated with Cholesterol, Dietary co-treated with Dietary Sucrose co-treated with Fructose co-treated with Ethanol] results in increased lipid oxidation] which results in increased abundance of Malondialdehyde, in Liver (PMID 37271273)
- [Dietary Fats co-treated with Cholesterol, Dietary co-treated with Dietary Sucrose co-treated with Fructose] results in increased lipid oxidation, in Liver (PMID 37271273)
- [[Dietary Fats co-treated with Cholesterol, Dietary co-treated with Dietary Sucrose co-treated with Fructose] results in increased lipid oxidation] which results in increased abundance of Malondialdehyde, in Liver (PMID 37271273)
- [Dietary Fats co-treated with Dietary Sucrose] results in increased lipid oxidation, in Liver (PMID 21462320, 31273855)
- [[Dietary Fats co-treated with Dietary Sucrose] results in increased lipid oxidation] which results in increased abundance of 4-hydroxy-2-nonenal, in Liver (PMID 31273855)
- [[Dietary Fats co-treated with Dietary Sucrose] results in increased lipid oxidation] which results in increased abundance of Thiobarbituric Acid Reactive Substances, in Liver (PMID 21462320)
- N-(oxo-5,6-dihydrophenanthridin-2-yl)-N,N-dimethylacetamide hydrochloride inhibits the reaction [[Dietary Fats co-treated with Dietary Sucrose] results in increased lipid oxidation], in Liver (PMID 31273855)
- N-(oxo-5,6-dihydrophenanthridin-2-yl)-N,N-dimethylacetamide hydrochloride inhibits the reaction [[[Dietary Fats co-treated with Dietary Sucrose] results in increased lipid oxidation] which results in increased abundance of 4-hydroxy-2-nonenal], in Liver (PMID 31273855)
- puerarin inhibits the reaction [[Dietary Fats co-treated with Dietary Sucrose] results in increased lipid oxidation], in Liver (PMID 31273855)
- puerarin inhibits the reaction [[[Dietary Fats co-treated with Dietary Sucrose] results in increased lipid oxidation] which results in increased abundance of 4-hydroxy-2-nonenal], in Liver (PMID 31273855)
- Quercetin inhibits the reaction [[Dietary Fats co-treated with Dietary Sucrose] results in increased lipid oxidation], in Liver (PMID 21462320)
- Quercetin inhibits the reaction [[[Dietary Fats co-treated with Dietary Sucrose] results in increased lipid oxidation] which results in increased abundance of Thiobarbituric Acid Reactive Substances], in Liver (PMID 21462320)
- [Glyphosate co-treated with 2,4-Dichlorophenoxyacetic Acid co-treated with lard co-treated with Cholesterol, Dietary co-treated with Dietary Sucrose co-treated with Fructose co-treated with Glucose] results in increased macrophage migration, in Kidney (PMID 37567420)
- [Herbicides co-treated with lard co-treated with Cholesterol, Dietary co-treated with Dietary Sucrose co-treated with Fructose co-treated with Glucose] results in increased macrophage migration, in Kidney (PMID 37567420)
- 2-(4-morpholinyl)-8-phenyl-4H-1-benzopyran-4-one inhibits the reaction [puerarin inhibits the reaction [[Dietary Fats co-treated with Dietary Sucrose] results in decreased mitochondrial electron transport, succinate to ubiquinone]], in Mitochondria, Liver (PMID 31273855)
- [Dietary Fats co-treated with Dietary Sucrose] results in decreased mitochondrial electron transport, succinate to ubiquinone, in Mitochondria, Liver (PMID 31273855)
- N-(oxo-5,6-dihydrophenanthridin-2-yl)-N,N-dimethylacetamide hydrochloride inhibits the reaction [[Dietary Fats co-treated with Dietary Sucrose] results in decreased mitochondrial electron transport, succinate to ubiquinone], in Mitochondria, Liver (PMID 31273855)
- puerarin inhibits the reaction [[Dietary Fats co-treated with Dietary Sucrose] results in decreased mitochondrial electron transport, succinate to ubiquinone], in Mitochondria, Liver (PMID 31273855)
- 2-(4-morpholinyl)-8-phenyl-4H-1-benzopyran-4-one inhibits the reaction [puerarin inhibits the reaction [[Dietary Fats co-treated with Dietary Sucrose] results in decreased mitochondrial genome maintenance]], in Mitochondria, Liver (PMID 31273855)
- [Dietary Fats co-treated with Dietary Sucrose] results in decreased mitochondrial genome maintenance, in Mitochondria, Liver (PMID 31273855)
- N-(oxo-5,6-dihydrophenanthridin-2-yl)-N,N-dimethylacetamide hydrochloride inhibits the reaction [[Dietary Fats co-treated with Dietary Sucrose] results in decreased mitochondrial genome maintenance], in Mitochondria, Liver (PMID 31273855)
- puerarin inhibits the reaction [[Dietary Fats co-treated with Dietary Sucrose] results in decreased mitochondrial genome maintenance], in Mitochondria, Liver (PMID 31273855)
- Anticholesteremic Agents inhibits the reaction [[Dietary Fats co-treated with Dietary Sucrose] results in increased negative regulation of mitochondrial ATP synthesis coupled electron transport], in Mitochondria, Liver (PMID 28275691)
- [Dietary Fats co-treated with Dietary Sucrose] results in increased negative regulation of mitochondrial ATP synthesis coupled electron transport, in Mitochondria, Liver (PMID 28275691)
- [Dietary Fats co-treated with Dietary Sucrose] results in increased positive regulation of adipose tissue development, in Intra-Abdominal Fat (PMID 21462320)
- [Estrogens deficiency results in increased susceptibility to [Dietary Fats co-treated with Dietary Sucrose]] which results in increased positive regulation of adipose tissue development, in Intra-Abdominal Fat (PMID 29175711)
- [Estrogens deficiency results in increased susceptibility to [Dietary Fats co-treated with Dietary Sucrose]] which results in increased positive regulation of adipose tissue development, in Subcutaneous Fat (PMID 29175711)
- Quercetin inhibits the reaction [[Dietary Fats co-treated with Dietary Sucrose] results in increased positive regulation of adipose tissue development], in Intra-Abdominal Fat (PMID 21462320)
- [Dietary Fats co-treated with Dietary Sucrose] results in increased positive regulation of ATP metabolic process, in Liver (PMID 31273855)
- [[Dietary Fats co-treated with Dietary Sucrose] results in increased positive regulation of ATP metabolic process] which results in decreased abundance of Adenosine Triphosphate, in Liver (PMID 31273855)
- N-(oxo-5,6-dihydrophenanthridin-2-yl)-N,N-dimethylacetamide hydrochloride inhibits the reaction [[Dietary Fats co-treated with Dietary Sucrose] results in increased positive regulation of ATP metabolic process], in Liver (PMID 31273855)
- N-(oxo-5,6-dihydrophenanthridin-2-yl)-N,N-dimethylacetamide hydrochloride inhibits the reaction [[[Dietary Fats co-treated with Dietary Sucrose] results in increased positive regulation of ATP metabolic process] which results in decreased abundance of Adenosine Triphosphate], in Liver (PMID 31273855)
- puerarin inhibits the reaction [[Dietary Fats co-treated with Dietary Sucrose] results in increased positive regulation of ATP metabolic process], in Liver (PMID 31273855)
- puerarin inhibits the reaction [[[Dietary Fats co-treated with Dietary Sucrose] results in increased positive regulation of ATP metabolic process] which results in decreased abundance of Adenosine Triphosphate], in Liver (PMID 31273855)
- Anticholesteremic Agents promotes the reaction [[Dietary Fats co-treated with Dietary Sucrose] results in increased positive regulation of autophagosome assembly], in Liver (PMID 28275691)
- [Dietary Fats co-treated with Dietary Sucrose] results in increased positive regulation of autophagosome assembly, in Liver (PMID 28275691)
- [[Dietary Fats co-treated with Dietary Sucrose] results in increased positive regulation of cholesterol biosynthetic process] which results in increased abundance of Cholesterol, in Serum (PMID 36511616)
- [Dietary Fats co-treated with Dietary Sucrose] results in increased positive regulation of hepatic stellate cell activation, in Liver (PMID 31273855)
- N-(oxo-5,6-dihydrophenanthridin-2-yl)-N,N-dimethylacetamide hydrochloride inhibits the reaction [[Dietary Fats co-treated with Dietary Sucrose] results in increased positive regulation of hepatic stellate cell activation], in Liver (PMID 31273855)
- puerarin inhibits the reaction [[Dietary Fats co-treated with Dietary Sucrose] results in increased positive regulation of hepatic stellate cell activation], in Liver (PMID 31273855)
- [Dietary Fats co-treated with Dietary Sucrose] results in increased positive regulation of lipid storage, in Liver (PMID 31273855)
- N-(oxo-5,6-dihydrophenanthridin-2-yl)-N,N-dimethylacetamide hydrochloride inhibits the reaction [[Dietary Fats co-treated with Dietary Sucrose] results in increased positive regulation of lipid storage], in Liver (PMID 31273855)
- puerarin inhibits the reaction [[Dietary Fats co-treated with Dietary Sucrose] results in increased positive regulation of lipid storage], in Liver (PMID 31273855)
- [Dietary Fats co-treated with Dietary Sucrose] results in decreased positive regulation of mitochondrial electron transport, NADH to ubiquinone, in Liver (PMID 21462320)
- 2-(4-morpholinyl)-8-phenyl-4H-1-benzopyran-4-one inhibits the reaction [puerarin inhibits the reaction [[Dietary Fats co-treated with Dietary Sucrose] results in increased positive regulation of NAD metabolic process]], in Liver (PMID 31273855)
- 2-(4-morpholinyl)-8-phenyl-4H-1-benzopyran-4-one inhibits the reaction [puerarin inhibits the reaction [[[Dietary Fats co-treated with Dietary Sucrose] results in increased positive regulation of NAD metabolic process] which results in decreased abundance of NAD]], in Liver (PMID 31273855)
- [Dietary Fats co-treated with Dietary Sucrose] results in increased positive regulation of NAD metabolic process, in Liver (PMID 31273855)
- [[Dietary Fats co-treated with Dietary Sucrose] results in increased positive regulation of NAD metabolic process] which results in decreased abundance of NAD, in Liver (PMID 31273855)
- N-(oxo-5,6-dihydrophenanthridin-2-yl)-N,N-dimethylacetamide hydrochloride inhibits the reaction [[Dietary Fats co-treated with Dietary Sucrose] results in increased positive regulation of NAD metabolic process], in Liver (PMID 31273855)
- N-(oxo-5,6-dihydrophenanthridin-2-yl)-N,N-dimethylacetamide hydrochloride inhibits the reaction [[[Dietary Fats co-treated with Dietary Sucrose] results in increased positive regulation of NAD metabolic process] which results in decreased abundance of NAD], in Liver (PMID 31273855)
- puerarin inhibits the reaction [[Dietary Fats co-treated with Dietary Sucrose] results in increased positive regulation of NAD metabolic process], in Liver (PMID 31273855)
- puerarin inhibits the reaction [[[Dietary Fats co-treated with Dietary Sucrose] results in increased positive regulation of NAD metabolic process] which results in decreased abundance of NAD], in Liver (PMID 31273855)
- [Dietary Fats co-treated with Dietary Sucrose] results in increased positive regulation of neutrophil chemotaxis, in Liver (PMID 31273855)
- N-(oxo-5,6-dihydrophenanthridin-2-yl)-N,N-dimethylacetamide hydrochloride inhibits the reaction [[Dietary Fats co-treated with Dietary Sucrose] results in increased positive regulation of neutrophil chemotaxis], in Liver (PMID 31273855)
- puerarin inhibits the reaction [[Dietary Fats co-treated with Dietary Sucrose] results in increased positive regulation of neutrophil chemotaxis], in Liver (PMID 31273855)
- [Dietary Fats co-treated with Dietary Sucrose] results in increased positive regulation of phosphatidylinositol 3-kinase activity, in Liver (PMID 31273855)
- N-(oxo-5,6-dihydrophenanthridin-2-yl)-N,N-dimethylacetamide hydrochloride promotes the reaction [[Dietary Fats co-treated with Dietary Sucrose] results in increased positive regulation of phosphatidylinositol 3-kinase activity], in Liver (PMID 31273855)
- puerarin promotes the reaction [[Dietary Fats co-treated with Dietary Sucrose] results in increased positive regulation of phosphatidylinositol 3-kinase activity], in Liver (PMID 31273855)
- [[Dietary Fats co-treated with Dietary Sucrose] results in increased positive regulation of triglyceride biosynthetic process] which results in increased abundance of Triglycerides, in Serum (PMID 36511616)
- [Dietary Fats co-treated with Dietary Sucrose co-treated with Sodium, Dietary co-treated with Cellulose deficiency co-treated with Folic Acid deficiency co-treated with Vitamin E deficiency co-treated with Vitamin D deficiency co-treated with Starch deficiency] affects regulation of DNA methylation, in Tail (PMID 27496716)
- [[Dietary Fats co-treated with Dietary Sucrose co-treated with Sodium, Dietary co-treated with Cellulose deficiency co-treated with Folic Acid deficiency co-treated with Vitamin E deficiency co-treated with Vitamin D deficiency co-treated with Starch deficiency] affects regulation of DNA methylation] which results in decreased methylation of ESR1 gene, in Tail (PMID 27496716)
- [[Dietary Fats co-treated with Dietary Sucrose co-treated with Sodium, Dietary co-treated with Cellulose deficiency co-treated with Folic Acid deficiency co-treated with Vitamin E deficiency co-treated with Vitamin D deficiency co-treated with Starch deficiency] affects regulation of DNA methylation] which results in increased methylation of IGF2 gene, in Tail (PMID 27496716)
- 9,10-Dimethyl-1,2-benzanthracene affects the reaction [[Dietary Fats co-treated with Dietary Sucrose] affects regulation of translation], in Ovary (PMID 39910959)
- [Dietary Fats co-treated with Dietary Sucrose] affects regulation of translation, in Ovary (PMID 39910959)
- [Dietary Fats co-treated with Dietary Sucrose] inhibits the reaction [[bisphenol A co-treated with Diethylhexyl Phthalate co-treated with Tetrachlorodibenzodioxin co-treated with 2,4,5,2',4',5'-hexachlorobiphenyl] results in decreased triglyceride biosynthetic process], in Plasma (PMID 30722647)
- [Dietary Fats co-treated with Dietary Sucrose] results in increased triglyceride biosynthetic process, in Liver (PMID 28433925)
- [Dietary Sucrose co-treated with Dietary Fats co-treated with bisphenol A co-treated with Diethylhexyl Phthalate co-treated with Tetrachlorodibenzodioxin co-treated with 2,4,5,2',4',5'-hexachlorobiphenyl] results in increased triglyceride biosynthetic process, in Liver (PMID 30722647)
- [Dietary Sucrose co-treated with Dietary Fats] results in increased triglyceride biosynthetic process, in Serum (PMID 30722647)
- [Dietary Sucrose co-treated with Dietary Fats] results in increased triglyceride biosynthetic process, in Liver (PMID 30722647)
- Anticholesteremic Agents inhibits the reaction [[Dietary Fats co-treated with Dietary Sucrose] results in decreased triglyceride homeostasis], in Liver (PMID 28275691)
- Anticholesteremic Agents inhibits the reaction [[[Dietary Fats co-treated with Dietary Sucrose] results in decreased triglyceride homeostasis] which results in increased abundance of Triglycerides], in Liver (PMID 28275691)
- [Dietary Fats co-treated with Dietary Sucrose] results in decreased triglyceride homeostasis, in Liver (PMID 28275691)
- [[Dietary Fats co-treated with Dietary Sucrose] results in decreased triglyceride homeostasis] which results in increased abundance of Triglycerides, in Liver (PMID 28275691)
- [Dietary Fats co-treated with Cholesterol, Dietary co-treated with Dietary Sucrose co-treated with Fructose] affects triglyceride metabolic process, in Serum (PMID 37271273)
- [[Dietary Fats co-treated with Cholesterol, Dietary co-treated with Dietary Sucrose co-treated with Fructose] affects triglyceride metabolic process] which results in increased abundance of Triglycerides, in Serum (PMID 37271273)
- [Dietary Fats co-treated with Cholesterol, Dietary co-treated with Dietary Sucrose co-treated with Fructose co-treated with Ethanol] affects triglyceride metabolic process, in Serum (PMID 37271273)
- [[Dietary Fats co-treated with Cholesterol, Dietary co-treated with Dietary Sucrose co-treated with Fructose co-treated with Ethanol] affects triglyceride metabolic process] which results in increased abundance of Triglycerides, in Serum (PMID 37271273)
- [Dietary Sucrose co-treated with Dietary Fats] affects triglyceride metabolic process, in Serum (PMID 32784060)
- [[Dietary Sucrose co-treated with Dietary Fats] affects triglyceride metabolic process] which results in increased abundance of Triglycerides, in Serum (PMID 32784060)
